Organism: Escherichia coli K-12 MG1655
EC: 6.1.1.18
Location: Cytoplasm
General function: Involved in nucleotide binding
Specific function: ATP + L-glutamine + tRNA(Gln) = AMP + diphosphate + L-glutaminyl-tRNA(Gln)

Reactions
Adenosine triphosphate + L-Glutamine + tRNA(Gln) <=> Adenosine monophosphate + Pyrophosphate + Glutaminyl-tRNA
L-Glutamine + Adenosine triphosphate + Hydrogen ion + tRNA(Gln) => Adenosine diphosphate + Pyrophosphate + L-Glutaminyl-tRNA(Gln) + ADP
Adenosine triphosphate + L-Glutamine + tRNA(Gln) => Adenosine monophosphate + L-Glutaminyl-tRNA(Gln) + Pyrophosphate

Metabolites
Adenosine monophosphate; Adenosine triphosphate; ADP; Hydrogen ion; L-Glutamine; Pyrophosphate

Gene Ontology
Component: cell part; cytoplasm; intracellular part
Function: adenyl nucleotide binding; adenyl ribonucleotide binding; aminoacyl-tRNA ligase activity; ATP binding; binding; catalytic activity; glutamine-tRNA ligase activity; ligase activity; ligase activity, forming aminoacyl-tRNA and related compounds; ligase activity, forming carbon-oxygen bonds; nucleoside binding; nucleotide binding; purine nucleoside binding
Process: biosynthetic process; cellular macromolecule biosynthetic process; cellular macromolecule metabolic process; glutaminyl-tRNA aminoacylation; macromolecule biosynthetic process; macromolecule metabolic process; metabolic process; ncRNA metabolic process; RNA metabolic process; translation; tRNA aminoacylation; tRNA aminoacylation for protein translation; tRNA metabolic process

References
PMID 9278503, PMID 16738553, PMID 6749844, PMID 6389180, PMID 9298646, PMID 8905232, PMID 9562563, PMID 2479982, PMID 1857417, PMID 10860750, PMID 2464170, PMID 6288695

Protein: Glutaminyl-tRNA synthetase (glnS, b0680, UniProt P00962); also called Glutamine--tRNA ligase, GlnRS